MNXR113516: reaction in the MetaNetX namespace

Reaction: 2 thiosulfate = tetrathionate + 2 e(-)
Not balanced or not checked.
Compounds:
- thiosulfate (MNXM1094289; chebi:33542), HO3S2, charge -1, SMILES [H]SS(=O)(=O)[O-]
- tetrathionate (MNXM1781; chebi:15226), O6S4, charge -2, SMILES O=S(=O)([O-])SSS(=O)(=O)[O-]
- e(-) (MNXM861; chebi:10545)

The same reaction in each source database:
- KEGG R10150: Tetrathionate + 2 e- <=> 2 Thiosulfate
- ModelSEED rxn40039: 2 H+ + Tetrathionate + 2 e- = 2 H2S2O3
